Organism: Homo sapiens
Source: CORUM
Cell line: HeLa S3 cells
Purification: mass spectrometry studies of complexes
Reference: PMID 16387653

Subunits (4):
- ING5 (inhibitor of growth family member 5): Inhibitor of growth protein 5
- JADE3 (jade family PHD finger 3): Protein Jade-3
- KAT7 (lysine acetyltransferase 7): Histone acetyltransferase KAT7
- MEAF6 (MYST/Esa1 associated factor 6): Chromatin modification-related protein MEAF6

Complex: ING5 complex (ING5, JADE3, KAT7, MEAF6)
Members of the ING family of tumor suppressors regulatecell cycle progression, apoptosis, and DNA repair. HBO1-ING5 association is independent of MOZ/MORF and is responsible for the H4-specific HAT activity in purified ING5.
Synonyms: ING5 complex (ING5, PHF16, HBO1, C1orf149)
Functions: mitotic cell cycle; apoptotic process; regulation of cell cycle
